Organism: Paracoccidioides brasiliensis (strain Pb18)

Sub-pathway: chorismate from D-erythrose 4-phosphate and phosphoenolpyruvate
Step 2 of 7: Pentafunctional AROM polypeptide, gene PADG_00875, UniProt C1FYJ9, EC 4.2.3.4, 2.5.1.19, 2.7.1.71, 4.2.1.10, 1.1.1.25
  7-phospho-2-dehydro-3-deoxy-D-arabino-heptonate = 3-dehydroquinate + phosphate [RHEA:21968]
  3-dehydroquinate = 3-dehydroshikimate + H2O [RHEA:21096]
  shikimate + NADP(+) = 3-dehydroshikimate + NADPH + H(+) [RHEA:17737]
  shikimate + ATP = 3-phosphoshikimate + ADP + H(+) [RHEA:13121]
  3-phosphoshikimate + phosphoenolpyruvate = 5-O-(1-carboxyvinyl)-3-phosphoshikimate + phosphate [RHEA:21256]
  Cofactors: Zn(2+)
  Location: Cytoplasm
  Function: The AROM polypeptide catalyzes 5 consecutive enzymatic reactions in prechorismate polyaromatic amino acid biosynthesis.
  Evidence for the pathway: by sequence model
Step 3 of 7: Pentafunctional AROM polypeptide, gene PADG_00875, UniProt C1FYJ9, EC 4.2.3.4, 2.5.1.19, 2.7.1.71, 4.2.1.10, 1.1.1.25
  7-phospho-2-dehydro-3-deoxy-D-arabino-heptonate = 3-dehydroquinate + phosphate [RHEA:21968]
  3-dehydroquinate = 3-dehydroshikimate + H2O [RHEA:21096]
  shikimate + NADP(+) = 3-dehydroshikimate + NADPH + H(+) [RHEA:17737]
  shikimate + ATP = 3-phosphoshikimate + ADP + H(+) [RHEA:13121]
  3-phosphoshikimate + phosphoenolpyruvate = 5-O-(1-carboxyvinyl)-3-phosphoshikimate + phosphate [RHEA:21256]
  Cofactors: Zn(2+)
  Location: Cytoplasm
  Evidence for the pathway: by sequence model
Step 4 of 7: Pentafunctional AROM polypeptide, gene PADG_00875, UniProt C1FYJ9, EC 4.2.3.4, 2.5.1.19, 2.7.1.71, 4.2.1.10, 1.1.1.25
  7-phospho-2-dehydro-3-deoxy-D-arabino-heptonate = 3-dehydroquinate + phosphate [RHEA:21968]
  3-dehydroquinate = 3-dehydroshikimate + H2O [RHEA:21096]
  shikimate + NADP(+) = 3-dehydroshikimate + NADPH + H(+) [RHEA:17737]
  shikimate + ATP = 3-phosphoshikimate + ADP + H(+) [RHEA:13121]
  3-phosphoshikimate + phosphoenolpyruvate = 5-O-(1-carboxyvinyl)-3-phosphoshikimate + phosphate [RHEA:21256]
  Cofactors: Zn(2+)
  Location: Cytoplasm
  Function: The AROM polypeptide catalyzes 5 consecutive enzymatic reactions in prechorismate polyaromatic amino acid biosynthesis.
  Evidence for the pathway: by sequence model
Step 5 of 7: Pentafunctional AROM polypeptide, gene PADG_00875, UniProt C1FYJ9, EC 4.2.3.4, 2.5.1.19, 2.7.1.71, 4.2.1.10, 1.1.1.25
  7-phospho-2-dehydro-3-deoxy-D-arabino-heptonate = 3-dehydroquinate + phosphate [RHEA:21968]
  3-dehydroquinate = 3-dehydroshikimate + H2O [RHEA:21096]
  shikimate + NADP(+) = 3-dehydroshikimate + NADPH + H(+) [RHEA:17737]
  shikimate + ATP = 3-phosphoshikimate + ADP + H(+) [RHEA:13121]
  3-phosphoshikimate + phosphoenolpyruvate = 5-O-(1-carboxyvinyl)-3-phosphoshikimate + phosphate [RHEA:21256]
  Cofactors: Zn(2+)
  Location: Cytoplasm
  Function: The AROM polypeptide catalyzes 5 consecutive enzymatic reactions in prechorismate polyaromatic amino acid biosynthesis.
  Evidence for the pathway: by sequence model
Step 6 of 7: Pentafunctional AROM polypeptide, gene PADG_00875, UniProt C1FYJ9, EC 4.2.3.4, 2.5.1.19, 2.7.1.71, 4.2.1.10, 1.1.1.25
  7-phospho-2-dehydro-3-deoxy-D-arabino-heptonate = 3-dehydroquinate + phosphate [RHEA:21968]
  3-dehydroquinate = 3-dehydroshikimate + H2O [RHEA:21096]
  shikimate + NADP(+) = 3-dehydroshikimate + NADPH + H(+) [RHEA:17737]
  shikimate + ATP = 3-phosphoshikimate + ADP + H(+) [RHEA:13121]
  3-phosphoshikimate + phosphoenolpyruvate = 5-O-(1-carboxyvinyl)-3-phosphoshikimate + phosphate [RHEA:21256]
  Cofactors: Zn(2+)
  Location: Cytoplasm
  Evidence for the pathway: by sequence model

Pathway: chorismate biosynthesis (metabolic intermediate biosynthesis) in Paracoccidioides brasiliensis (strain Pb18).
